MNXR180820: phospholipid: diacylglycerol acyltransferase (18:1(9Z))

Reaction: 1,2-Diacyl-sn-glycerol (1-(11Z)-octadecenoyl,2-(9Z)-octadecenoyl, 18:1(11Z)/18:1(9Z)) (MNXM145566) + 1-octadecanoyl,2-(9Z)-octadecenoyl-sn-glycerol 3-phosphate (MNXM145678) = Triacylglycerol (18:1(11Z)/18:1(9Z)/18:1(9Z)) (MNXM728171) + 1-octadecanoyl-sn-glycero-3-phosphate (MNXM734212)
Not balanced or not checked.
Compounds:
- 1,2-Diacyl-sn-glycerol (1-(11Z)-octadecenoyl,2-(9Z)-octadecenoyl, 18:1(11Z)/18:1(9Z)) (MNXM145566; biggM:12dgr18111Z1819Z)
- 1-octadecanoyl,2-(9Z)-octadecenoyl-sn-glycerol 3-phosphate (MNXM145678; biggM:pa1801819Z)
- Triacylglycerol (18:1(11Z)/18:1(9Z)/18:1(9Z)) (MNXM728171; seedM:cpd30590)
- 1-octadecanoyl-sn-glycero-3-phosphate (MNXM734212; chebi:74565), C21H41O7P, charge -2, SMILES CCCCCCCCCCCCCCCCCC(=O)OC[C@@H](O)COP(=O)([O-])[O-]

The same reaction in each source database:
- ModelSEED rxn35063 (phospholipid: diacylglycerol acyltransferase (18:1(9Z)); R_PLDAGAT18111Z1819Z1819Z2): 1,2-Diacyl-sn-glycerol (1-(11Z)-octadecenoyl,2-(9Z)-octadecenoyl, 18:1(11Z)/18:1(9Z)) + 1-octadecanoyl,2-(9Z)-octadecenoyl-sn-glycerol 3-phosphate = 1-octadecanoyl-sn-glycerol 3-phosphate + Triacylglycerol (18:1(11Z)/18:1(9Z)/18:1(9Z))
